Text mining of the figure suggests these Homo sapiens genes: RHOA, SHE, PTEN
Text mining of the figure suggests these Mus musculus genes: Rhoa, She, Pten

Caption: mBDNF/TrkB and proBDNF/p75NTRsignaling pathways regulate γ-aminobutyric acid (GABA) neurotransmission. Activation of TrkB receptors by mBDNF leads to an inhibition of GABAAR endocytosis and a consequent increase in the cell surface expression of these receptors through the PI 3-kinase and the PKC signaling pathway. At the transcriptional level, BDNF/TrkB signaling regulates GABAAR and KCC2 gene expression through the Shc, PLC/CaMK or MAP/ERK pathways. Activation of p75NTR by proBDNF decreases GABAARs cell surface expression through the RhoA/ROCK/PTEN pathway that leads to the dephosphorylation of GABAAR and endocytosis and degradation of internalized receptors. At the transcriptional level, proBNDF/P75NTR leads to the repression of GABAAR synthesis through the JAK2/STAT3/ICER pathway. The proBDNF/75NTRsignaling also decreases KCC2 expression.
Paper: Mechanism of BDNF Modulation in GABAergic Synaptic Transmission in Healthy and Disease Brains. Christophe Porcher, et al. Front Cell Neurosci. 2018;12:273. PMC6121065, F1
Pathway figure: mBDNF/TrkB and proBDNF/p75NTRsignaling pathways regulate gamma-aminobutyric acid neurotransmission
